OptFlux repository model iRsp1095: Pyrimidine metabolism
Organism: an organism that the file does not name
45 reactions.

1. 5-nucleotidase
   dCMP + H2O → Deoxycytidine + Orthophosphate  (cytosol)

2. cytidine deaminase
   H + Deoxycytidine + H2O → NH3 + Deoxyuridine  (cytosol)

3. purine nucleoside phosphorylase
   Deoxyuridine + Orthophosphate ⇌ Uracil + 2-Deoxy-D-ribose1-phosphate  (cytosol)

4. uracil phosphoribosyltransferase
   Diphosphate + UMP ⇌ Uracil + 5-Phospho-alpha-D-ribose1-diphosphate  (cytosol)

5. dihydropyrimidine dehydrogenase
   5,6-Dihydrouracil + NADP ⇌ Uracil + H + NADPH  (cytosol)

6. orotate phosphoribosyltransferase
   Diphosphate + Orotidine5'-phosphate ⇌ Orotate + 5-Phospho-alpha-D-ribose1-diphosphate  (cytosol)

7. dihydroorotate dehydrogenase 2
   (S)-Dihydroorotate + NAD ⇌ Orotate + H + NADH  (cytosol)

8. thymidine phosphorylase
   Thymidine + Orthophosphate ⇌ 2-Deoxy-D-ribose1-phosphate + Thymine  (cytosol)

9. dihydropyrimidine dehydrogenase
   5,6-Dihydrothymine + NADP ⇌ H + Thymine + NADPH  (cytosol)

10. 5-nucleotidase
   CMP + H2O → Orthophosphate + Cytidine  (cytosol)

11. RXN1313
   H2O + Cytidine ⇌ Cytosine + D-Ribose  (cytosol)

12. cytosine deaminase
   Cytosine + H + H2O → NH3 + Uracil  (cytosol)

13. cytidine deaminase
   H + H2O + Cytidine → NH3 + Uridine  (cytosol)

14. IMP cyclohydrolase
   H2O + IMP ⇌ 1-(5'-Phosphoribosyl)-5-formamido-4-imidazolecarboxamide  (cytosol)

15. dihydroorotase
   (S)-Dihydroorotate + H2O ⇌ H + N-Carbamoyl-L-aspartate  (cytosol)

16. 2,3-cyclic-nucleotide 2-phosphodiesterase
   2',3'-CyclicCMP + H2O → 3'-CMP + H  (cytosol)

17. stationary phase survival protein SurE
   3'-CMP + H2O → Orthophosphate + Cytidine  (cytosol)

18. dihydroorotate dehydrogenase 2
   (S)-Dihydroorotate + Oxygen → H2O2 + Orotate  (cytosol)

19. cytidylate kinase
   dCMP + ATP ⇌ dCDP + ADP  (cytosol)

20. ribonucleotide-diphosphate reductase
   Thioredoxindisulfide + H2O + dCDP ⇌ CDP + Thioredoxin  (cytosol)

21. nucleoside diphosphate kinase
   CDP + ATP ⇌ CTP + ADP  (cytosol)

22. 2-deoxycytidine 5-triphosphate deaminase
   CTP + H + H2O → NH3 + UTP  (cytosol)

23. CTP synthetase
   NH3 + ATP + UTP → CTP + 2 H + Orthophosphate + ADP  (cytosol)

24. nucleoside diphosphate kinase
   UDP + ATP ⇌ UTP + ADP  (cytosol)

25. nucleoside triphosphate pyrophosphohydrolase
   H2O + UTP → Diphosphate + H + UMP  (cytosol)

26. 5-nucleotidase
   UMP + H2O → Uridine + Orthophosphate  (cytosol)

27. uridylate kinase
   UMP + ATP ⇌ UDP + ADP  (cytosol)

28. ribonucleotide-diphosphate reductase
   Thioredoxindisulfide + H2O + dUDP ⇌ UDP + Thioredoxin  (cytosol)

29. thioredoxin reductase
   Thioredoxin + NADP ⇌ H + Thioredoxindisulfide + NADPH  (cytosol)

30. nucleoside diphosphate kinase
   ATP + dCDP ⇌ dCTP + ADP  (cytosol)

31. 2-deoxycytidine 5-triphosphate deaminase
   dCTP + H + H2O → NH3 + dUTP  (cytosol)

32. nucleoside triphosphate pyrophosphohydrolase
   H2O + dUTP → Diphosphate + dUMP + H  (cytosol)

33. thymidylate kinase
   dUMP + ATP ⇌ dUDP + ADP  (cytosol)

34. nucleoside diphosphate kinase
   ATP + dUDP ⇌ dUTP + ADP  (cytosol)

35. thymidylate synthase
   5,10-Methylenetetrahydrofolate + dUMP ⇌ Dihydrofolate + dTMP  (cytosol)

36. 5-nucleotidase
   dTMP + H2O → Thymidine + Orthophosphate  (cytosol)

37. thymidylate kinase
   dTMP + ATP ⇌ dTDP + ADP  (cytosol)

38. nucleoside diphosphate kinase
   dTDP + ATP ⇌ dTTP + ADP  (cytosol)

39. cytidylate kinase
   CMP + ATP → CDP + ADP  (cytosol)

40. phenylhydantoinase
   5,6-Dihydrouracil + H2O ⇌ H + 3-Ureidopropionate  (cytosol)

41. orotidine 5-phosphate decarboxylase
   H + Orotidine5'-phosphate → UMP + CO2  (cytosol)

42. 2,3-cyclic-nucleotide 2-phosphodiesterase
   2',3'-CyclicUMP + H2O → H + 3'-UMP  (cytosol)

43. stationary phase survival protein SurE
   H2O + 3'-UMP → Uridine + Orthophosphate  (cytosol)

44. cytosine deaminase
   5-Methylcytosine + H + H2O → NH3 + Thymine  (cytosol)

45. phenylhydantoinase
   5,6-Dihydrothymine + H2O ⇌ H + 3-Ureidoisobutyrate  (cytosol)